N-(4-cyanophenyl)-2-(4-(2,3,6,7-tetrahydro-2,6-dioxo-1,3-dipropyl-1H-purin-8-yl)-phenoxy)acetamide
Rattus norvegicus, Comparative Toxicogenomics Database, MeSH C423842

Interactions in context:
- N-(4-cyanophenyl)-2-(4-(2,3,6,7-tetrahydro-2,6-dioxo-1,3-dipropyl-1H-purin-8-yl)-phenoxy)acetamide inhibits the reaction [Modafinil results in increased expression of TNFSF11 mRNA] (PMID 29649498)
- N-(4-cyanophenyl)-2-(4-(2,3,6,7-tetrahydro-2,6-dioxo-1,3-dipropyl-1H-purin-8-yl)-phenoxy)acetamide inhibits the reaction [Modafinil results in increased expression of TNFSF11 protein] (PMID 29649498)

Effects on cell and tissue processes:
- N-(4-cyanophenyl)-2-(4-(2,3,6,7-tetrahydro-2,6-dioxo-1,3-dipropyl-1H-purin-8-yl)-phenoxy)acetamide inhibits the reaction [Modafinil results in increased cAMP biosynthetic process], in Osteoblasts, Cells, Cultured (PMID 29649498)
- N-(4-cyanophenyl)-2-(4-(2,3,6,7-tetrahydro-2,6-dioxo-1,3-dipropyl-1H-purin-8-yl)-phenoxy)acetamide inhibits the reaction [Modafinil results in increased positive regulation of alkaline phosphatase activity], in Osteoblasts, Cells, Cultured (PMID 29649498)
